Lipoprotein biosynthesis (diacylglyceryl transfer) in Xanthomonas citri pv. citri (strain 306)

Class: Protein modification

Member: Phosphatidylglycerol--prolipoprotein diacylglyceryl transferase, gene lgt (XAC0841), UniProt Q8PP47, EC 2.5.1.145
  L-cysteinyl-[prolipoprotein] + a 1,2-diacyl-sn-glycero-3-phospho-(1'-sn-glycerol) = an S-1,2-diacyl-sn-glyceryl-L-cysteinyl-[prolipoprotein] + sn-glycerol 1-phosphate + H(+) [RHEA:56712]
  Location: Cell inner membrane; Multi-pass membrane protein
  Function: Catalyzes the transfer of the diacylglyceryl group from phosphatidylglycerol to the sulfhydryl group of the N-terminal cysteine of a prolipoprotein, the first step in the formation of mature lipoproteins.
  Evidence for the pathway: by sequence model
